MNXR122457: RXN-8736.c

Reaction: S-adenosyl-L-homocysteine + beta-Peltatin A methyl ether + H(+) = beta-peltatin + S-adenosyl-L-methionine
Mass and charge balanced.
Compounds:
- S-adenosyl-L-homocysteine (MNXM1102167; chebi:57856), C14H20N6O5S, charge 0, SMILES NC1=NC=NC2=C1N=CN2[C@@H]1O[C@H](CSCC[C@H]([NH3+])C(=O)[O-])[C@@H](O)[C@H]1O
- beta-Peltatin A methyl ether (MNXM13301; chebi:10437), C23H24O8, charge 0, SMILES COC1=CC([C@@H]2C3=C(C[C@H]4COC(=O)[C@@H]42)C(OC)=C2OCOC2=C3)=CC(OC)=C1OC
- H(+) (MNXM1; mnx:PROTON), H, charge 1, SMILES [H+]
- beta-peltatin (MNXM13300; chebi:74867), C22H22O8, charge 0, SMILES COC1=CC([C@@H]2C3=CC4=C(OCO4)C(O)=C3C[C@H]3COC(=O)[C@@H]32)=CC(OC)=C1OC
- S-adenosyl-L-methionine (MNXM1363767; chebi:59789), C15H23N6O5S, charge 1, SMILES C[S+](CC[C@H]([NH3+])C(=O)[O-])C[C@H]1O[C@@H](N2C=NC3=C2N=CN=C3N)[C@H](O)[C@@H]1O
EC numbers: 2.1.1; 2.1.1.-

The same reaction in each source database:
- MetaCyc RXN-8736: S-adenosyl-L-methionine + beta-peltatin => H+ + beta-peltatin-A methyl ether + S-adenosyl-L-homocysteine
- ModelSEED rxn25114 (RXN-8736.c): S-Adenosyl-L-methionine + beta-peltatin = S-Adenosyl-homocysteine + H+ + beta-Peltatin A methyl ether
